ISCU: pathway-derived functional interactions
Reactome functional interaction network. Organism: Homo sapiens.

ISCU acts on [catalysis, shared input] LYRM7, UQCRFS1.
ISCU acts on and is acted on by [activation, catalysis, shared input] FDX1, FDX2.
ISCU is acted on by [activation] HSCB, HSPA9.
ISCU is acted on by [catalysis, same complex, shared input] FXN.
ISCU is functionally linked, without direction, to [same complex] LYRM4, NFS1.
ISCU is functionally linked, without direction, to [shared input] ISCA1, ISCA2, SDHAF1, SDHAF3, SDHB.